Fatty acid biosynthesis in Arabidopsis thaliana
Subsystem of OptFlux repository model AraGEM, a genome-scale metabolic model of Arabidopsis thaliana. It holds 72 reactions and 22 genes.

- Butyryl-[acp] + NAD+ <-> But-2-enoyl-[acyl-carrier protein] + NADH in the cytosol. enoyl-[acyl-carrier protein] reductase [NADH], chloroplast, putative / NADH-dependent enoyl-ACP reductase, putative (EC 2.3.1.86), no gene assigned.
- (3R)-3-Hydroxybutanoyl-[acyl-carrier protein] <-> But-2-enoyl-[acyl-carrier protein] + H2O_c in the cytosol. crotonoyl-[acyl-carrier-protein] hydratase (EC 4.2.1.58), no gene assigned.
- (R)-3-Hydroxyhexanoyl-[acp] <-> trans-Hex-2-enoyl-[acp] + H2O_c in the cytosol. fatty-acid synthase (EC 2.3.1.86), encoded by NF.
- (3R)-3-Hydroxyoctanoyl-[acyl-carrier protein] <-> trans-Oct-2-enoyl-[acp] + H2O_c in the cytosol. fatty-acid synthase (EC 2.3.1.85, 4.2.1.58, 4.2.1.59), no gene assigned.
- (3R)-3-Hydroxydecanoyl-[acyl-carrier protein] <-> trans-Dec-2-enoyl-[acp] + H2O_c in the cytosol. fatty-acid synthase (EC 2.3.1.85, 4.2.1.58, 4.2.1.60), no gene assigned.
- (R)-3-Hydroxydodecanoyl-[acp] <-> trans-Dodec-2-enoyl-[acp] + H2O_c in the cytosol. fatty-acid synthase (EC 2.3.1.85, 4.2.1.58, 4.2.1.60), no gene assigned.
- (3R)-3-Hydroxytetradecanoyl-[acyl-carrier protein] <-> trans-Tetradec-2-enoyl-[acp] + H2O_c in the cytosol. fatty-acid synthase (EC 2.3.1.85), no gene assigned.
- (3R)-3-Hydroxypalmitoyl-[acyl-carrier protein] <-> trans-Hexadec-2-enoyl-[acp] + H2O_c in the cytosol. fatty-acid synthase (EC 2.3.1.85), no gene assigned.
- Hexadecanoyl-[acp] + H2O_c <-> Acyl-carrier protein + Hexadecanoic acid in the cytosol. Oleoyl-[acyl-carrier-protein] hydrolase (EC 2.3.1.85), no gene assigned.
- Acetyl-CoA + Acyl-carrier protein <-> CoA_c + Acetyl-[acyl-carrier protein] in the cytosol. 3-oxoacyl-[acyl-carrier-protein] synthase III, chloroplast / beta-ketoacyl-ACP synthase III / 3-ketoacyl-acyl carrier protein synthase III (KAS III) (EC 2.3.1.179, 2.3.1.180, 2.3.1.38, 2.3.1.85, 2.3.1.86), encoded by KAS III [AT1G62640] or AT2G04540.
- Acetyl-[acyl-carrier protein] + Malonyl-[acyl-carrier protein] -> Acetoacetyl-[acp] + CO2_c + Acyl-carrier protein in the cytosol. 3-oxoacyl-[acyl-carrier-protein] synthase III, chloroplast / beta-ketoacyl-ACP synthase III / 3-ketoacyl-acyl carrier protein synthase III (KAS III) (EC 2.3.1.179, 2.3.1.180, 2.3.1.85, 2.3.1.86), encoded by KAS III [AT1G62640] or AT2G04540.
- (3R)-3-Hydroxybutanoyl-[acyl-carrier protein] + NADP+ <-> Acetoacetyl-[acp] + NADPH in the cytosol. 3-oxoacyl-[acyl-carrier protein] reductase, chloroplast / 3-ketoacyl-acyl carrier protein reductase (EC 2.3.1.85, 2.3.1.86), no gene assigned.
- Malonyl-CoA + Acyl-carrier protein <-> CoA_c + Malonyl-[acyl-carrier protein] in the cytosol. expressed protein (EC 2.3.1.85, 2.3.1.86), no gene assigned.
- Dodecanoyl-[acyl-carrier protein] + Malonyl-[acyl-carrier protein] -> 3-Oxotetradecanoyl-[acp] + CO2_c + Acyl-carrier protein in the cytosol. 3-oxoacyl-[acyl-carrier-protein] synthase III, chloroplast / beta-ketoacyl-ACP synthase III / 3-ketoacyl-acyl carrier protein synthase III (KAS III) (EC 2.3.1.179, 2.3.1.180, 2.3.1.85, 2.3.1.86), encoded by KAS III [AT1G62640] or AT2G04540.
- (3R)-3-Hydroxytetradecanoyl-[acyl-carrier protein] + NADP+ <-> 3-Oxotetradecanoyl-[acp] + NADPH in the cytosol. 3-oxoacyl-[acyl-carrier protein] reductase, chloroplast / 3-ketoacyl-acyl carrier protein reductase (EC 2.3.1.85, 2.3.1.86), no gene assigned.
- Butyryl-[acp] + Malonyl-[acyl-carrier protein] -> 3-Oxohexanoyl-[acp] + CO2_c + Acyl-carrier protein in the cytosol. 3-oxoacyl-[acyl-carrier-protein] synthase III, chloroplast / beta-ketoacyl-ACP synthase III / 3-ketoacyl-acyl carrier protein synthase III (KAS III) (EC 2.3.1.179, 2.3.1.180, 2.3.1.85, 2.3.1.86), encoded by KAS III [AT1G62640] or AT2G04540.
- (R)-3-Hydroxyhexanoyl-[acp] + NADP+ <-> 3-Oxohexanoyl-[acp] + NADPH in the cytosol. 3-oxoacyl-[acyl-carrier protein] reductase, chloroplast / 3-ketoacyl-acyl carrier protein reductase (EC 2.3.1.85, 2.3.1.86), no gene assigned.
- Hexanoyl-[acp] + Malonyl-[acyl-carrier protein] -> 3-Oxooctanoyl-[acp] + CO2_c + Acyl-carrier protein in the cytosol. 3-oxoacyl-[acyl-carrier-protein] synthase III, chloroplast / beta-ketoacyl-ACP synthase III / 3-ketoacyl-acyl carrier protein synthase III (KAS III) (EC 2.3.1.179, 2.3.1.180, 2.3.1.85, 2.3.1.86), encoded by KAS III [AT1G62640] or AT2G04540.
- (3R)-3-Hydroxyoctanoyl-[acyl-carrier protein] + NADP+ <-> 3-Oxooctanoyl-[acp] + NADPH in the cytosol. 3-oxoacyl-[acyl-carrier protein] reductase, chloroplast / 3-ketoacyl-acyl carrier protein reductase (EC 2.3.1.85, 2.3.1.86), no gene assigned.
- Octanoyl-[acp] + Malonyl-[acyl-carrier protein] -> 3-Oxodecanoyl-[acp] + CO2_c + Acyl-carrier protein in the cytosol. 3-oxoacyl-[acyl-carrier-protein] synthase III, chloroplast / beta-ketoacyl-ACP synthase III / 3-ketoacyl-acyl carrier protein synthase III (KAS III) (EC 2.3.1.179, 2.3.1.180, 2.3.1.85, 2.3.1.86), encoded by KAS III [AT1G62640] or AT2G04540.
- (3R)-3-Hydroxydecanoyl-[acyl-carrier protein] + NADP+ <-> 3-Oxodecanoyl-[acp] + NADPH in the cytosol. 3-oxoacyl-[acyl-carrier protein] reductase, chloroplast / 3-ketoacyl-acyl carrier protein reductase (EC 2.3.1.85, 2.3.1.86), no gene assigned.
- Decanoyl-[acp] + Malonyl-[acyl-carrier protein] -> 3-Oxododecanoyl-[acp] + CO2_c + Acyl-carrier protein in the cytosol. 3-oxoacyl-[acyl-carrier-protein] synthase III, chloroplast / beta-ketoacyl-ACP synthase III / 3-ketoacyl-acyl carrier protein synthase III (KAS III) (EC 2.3.1.179, 2.3.1.180, 2.3.1.85, 2.3.1.86), encoded by KAS III [AT1G62640] or AT2G04540.
- (R)-3-Hydroxydodecanoyl-[acp] + NADP+ <-> 3-Oxododecanoyl-[acp] + NADPH in the cytosol. 3-oxoacyl-[acyl-carrier protein] reductase, chloroplast / 3-ketoacyl-acyl carrier protein reductase (EC 2.3.1.85, 2.3.1.86), no gene assigned.
- Tetradecanoyl-[acp] + Malonyl-[acyl-carrier protein] -> 3-Oxohexadecanoyl-[acp] + CO2_c + Acyl-carrier protein in the cytosol. 3-oxoacyl-[acyl-carrier-protein] synthase III, chloroplast / beta-ketoacyl-ACP synthase III / 3-ketoacyl-acyl carrier protein synthase III (KAS III) (EC 2.3.1.179, 2.3.1.180, 2.3.1.85, 2.3.1.86), encoded by KAS III [AT1G62640] or AT2G04540.
- (3R)-3-Hydroxypalmitoyl-[acyl-carrier protein] + NADP+ <-> 3-Oxohexadecanoyl-[acp] + NADPH in the cytosol. 3-oxoacyl-[acyl-carrier protein] reductase, chloroplast / 3-ketoacyl-acyl carrier protein reductase (EC 2.3.1.85, 2.3.1.86), no gene assigned.
- Hexadecanoyl-[acp] + Malonyl-[acyl-carrier protein] -> 3-Oxostearoyl-[acp] + Acyl-carrier protein + CO2_c in the cytosol. FAB1 (FATTY ACID BIOSYNTHESIS 1); fatty-acid synthase (EC 2.3.1.179), encoded by FAB1 [AT1G74960] or AT2G04540.
- 3-Oxostearoyl-[acp] + NADPH + H+_c -> 3-Hydroxyoctadecanoyl-[acp] + NADP+ in the cytosol. 3-oxoacyl-(acyl-carrier protein) reductase, chloroplast / 3-ketoacyl-acyl carrier protein reductase (EC 1.1.1.100), encoded by AT1G24360 or AT1G63380 or AT3G03980 or AT3G04000 or AT4G13180.
- 3-Hydroxyoctadecanoyl-[acp] -> (2E)-Octadecenoyl-[acp] + H2O_c in the cytosol. beta-hydroxyacyl-ACP dehydratase, putative (EC 4.2.1.-), encoded by AT2G22230 or AT5G10160 or PAS2 [AT5G10480].
- Octanoyl-[acp] + H2O_c -> Acyl-carrier protein + Octanoic acid in the cytosol. FATB (FATTY ACYL-ACP THIOESTERASES B); acyl carrier/ acyl-ACP thioesterase (EC 3.1.2.14, 3.1.2.-), encoded by FATB [AT1G08510].
- Decanoyl-[acp] + H2O_c -> Acyl-carrier protein + Decanoic acid in the cytosol. FATB (FATTY ACYL-ACP THIOESTERASES B); acyl carrier/ acyl-ACP thioesterase (EC 3.1.2.14, 3.1.2.-), encoded by FATB [AT1G08510].
- Tetradecanoyl-[acp] + H2O_c -> Acyl-carrier protein + Tetradecanoic acid in the cytosol. FATB (FATTY ACYL-ACP THIOESTERASES B); acyl carrier/ acyl-ACP thioesterase (EC 3.1.2.14, 3.1.2.-), encoded by FATB [AT1G08510].
- Hexadecenoyl-[acyl-carrier protein] + H2O_c -> Acyl-carrier protein + (9Z)-Hexadecenoic acid in the cytosol. FATB (FATTY ACYL-ACP THIOESTERASES B); acyl carrier/ acyl-ACP thioesterase (EC 3.1.2.14, 3.1.2.-), encoded by FATB [AT1G08510] or FaTA [AT3G25110].
- Octadecanoyl-[acyl-carrier protein] + H2O_c -> Acyl-carrier protein + Octadecanoic acid in the cytosol. FATB (FATTY ACYL-ACP THIOESTERASES B); acyl carrier/ acyl-ACP thioesterase (EC 3.1.2.14, 3.1.2.-), encoded by FATB [AT1G08510] or FaTA [AT3G25110].
- (2E)-Octadecenoyl-[acp] + NADH + H+_c <-> Octadecanoyl-[acyl-carrier protein] + NAD+ in the cytosol. MOD1 (MOSAIC DEATH 1); enoyl-[acyl-carrier-protein] reductase (NADH)/ oxidoreductase (EC 1.3.1.-), encoded by MOD1 [AT2G05990] or CER10 [AT3G55360].
- Hexadecanoyl-[acp] + NAD+ <-> trans-Hexadec-2-enoyl-[acp] + NADH in the cytosol. enoyl-[acyl-carrier protein] reductase [NADH], chloroplast, putative / NADH-dependent enoyl-ACP reductase, putative (EC 2.3.1.86), no gene assigned.
- Tetradecanoyl-[acp] + NAD+ <-> trans-Tetradec-2-enoyl-[acp] + NADH in the cytosol. enoyl-[acyl-carrier protein] reductase [NADH], chloroplast, putative / NADH-dependent enoyl-ACP reductase, putative (EC 2.3.1.86), no gene assigned.
- Dodecanoyl-[acyl-carrier protein] + NAD+ <-> trans-Dodec-2-enoyl-[acp] + NADH in the cytosol. enoyl-[acyl-carrier protein] reductase [NADH], chloroplast, putative / NADH-dependent enoyl-ACP reductase, putative (EC 2.3.1.86), no gene assigned.
- Decanoyl-[acp] + NAD+ <-> trans-Dec-2-enoyl-[acp] + NADH in the cytosol. enoyl-[acyl-carrier protein] reductase [NADH], chloroplast, putative / NADH-dependent enoyl-ACP reductase, putative (EC 2.3.1.86), no gene assigned.
- Octanoyl-[acp] + NAD+ <-> trans-Oct-2-enoyl-[acp] + NADH in the cytosol. enoyl-[acyl-carrier protein] reductase [NADH], chloroplast, putative / NADH-dependent enoyl-ACP reductase, putative (EC 2.3.1.86), no gene assigned.
- Hexanoyl-[acp] + NAD+ <-> trans-Hex-2-enoyl-[acp] + NADH in the cytosol. enoyl-[acyl-carrier protein] reductase [NADH], chloroplast, putative / NADH-dependent enoyl-ACP reductase, putative (EC 2.3.1.86), no gene assigned.
- Butyryl-[acp] + NAD+ <-> But-2-enoyl-[acyl-carrier protein] + NADH in the plastid. enoyl-[acyl-carrier protein] reductase [NADH], chloroplast, putative / NADH-dependent enoyl-ACP reductase, putative (EC 2.3.1.86), no gene assigned.
- (3R)-3-Hydroxybutanoyl-[acyl-carrier protein] <-> But-2-enoyl-[acyl-carrier protein] + H2O_p in the plastid. crotonoyl-[acyl-carrier-protein] hydratase (EC 4.2.1.58), no gene assigned.
- (R)-3-Hydroxyhexanoyl-[acp] <-> trans-Hex-2-enoyl-[acp] + H2O_p in the plastid. fatty-acid synthase (EC 2.3.1.86), encoded by NF.
- (3R)-3-Hydroxyoctanoyl-[acyl-carrier protein] <-> trans-Oct-2-enoyl-[acp] + H2O_p in the plastid. fatty-acid synthase (EC 2.3.1.85, 4.2.1.58, 4.2.1.59), no gene assigned.
- (3R)-3-Hydroxydecanoyl-[acyl-carrier protein] <-> trans-Dec-2-enoyl-[acp] + H2O_p in the plastid. fatty-acid synthase (EC 2.3.1.85, 4.2.1.58, 4.2.1.60), no gene assigned.
- (R)-3-Hydroxydodecanoyl-[acp] <-> trans-Dodec-2-enoyl-[acp] + H2O_p in the plastid. fatty-acid synthase (EC 2.3.1.85, 4.2.1.58, 4.2.1.60), no gene assigned.
- (3R)-3-Hydroxytetradecanoyl-[acyl-carrier protein] <-> trans-Tetradec-2-enoyl-[acp] + H2O_p in the plastid. fatty-acid synthase (EC 2.3.1.85), no gene assigned.
- (3R)-3-Hydroxypalmitoyl-[acyl-carrier protein] <-> trans-Hexadec-2-enoyl-[acp] + H2O_p in the plastid. fatty-acid synthase (EC 2.3.1.85), no gene assigned.
- Hexadecanoyl-[acp] + H2O_p <-> Acyl-carrier protein + Hexadecanoic acid_p in the plastid. Oleoyl-[acyl-carrier-protein] hydrolase (EC 2.3.1.85), no gene assigned.
- Acetyl-CoA + Acyl-carrier protein <-> CoA + Acetyl-[acyl-carrier protein] in the plastid. 3-oxoacyl-[acyl-carrier-protein] synthase III, chloroplast / beta-ketoacyl-ACP synthase III / 3-ketoacyl-acyl carrier protein synthase III (KAS III) (EC 2.3.1.179, 2.3.1.180, 2.3.1.38, 2.3.1.85, 2.3.1.86), encoded by KAS III [AT1G62640] or AT2G04540.
- Acetyl-[acyl-carrier protein] + Malonyl-[acyl-carrier protein] -> Acetoacetyl-[acp] + CO2_p + Acyl-carrier protein in the plastid. 3-oxoacyl-[acyl-carrier-protein] synthase III, chloroplast / beta-ketoacyl-ACP synthase III / 3-ketoacyl-acyl carrier protein synthase III (KAS III) (EC 2.3.1.179, 2.3.1.180, 2.3.1.85, 2.3.1.86), encoded by KAS III [AT1G62640] or AT2G04540.
- (3R)-3-Hydroxybutanoyl-[acyl-carrier protein] + NADP+ <-> Acetoacetyl-[acp] + NADPH in the plastid. 3-oxoacyl-[acyl-carrier protein] reductase, chloroplast / 3-ketoacyl-acyl carrier protein reductase (EC 2.3.1.85, 2.3.1.86), no gene assigned.
- Malonyl-CoA + Acyl-carrier protein <-> CoA + Malonyl-[acyl-carrier protein] in the plastid. expressed protein (EC 2.3.1.85, 2.3.1.86), no gene assigned.
- Dodecanoyl-[acyl-carrier protein] + Malonyl-[acyl-carrier protein] -> 3-Oxotetradecanoyl-[acp] + CO2_p + Acyl-carrier protein in the plastid. 3-oxoacyl-[acyl-carrier-protein] synthase III, chloroplast / beta-ketoacyl-ACP synthase III / 3-ketoacyl-acyl carrier protein synthase III (KAS III) (EC 2.3.1.179, 2.3.1.180, 2.3.1.85, 2.3.1.86), encoded by KAS III [AT1G62640] or AT2G04540.
- (3R)-3-Hydroxytetradecanoyl-[acyl-carrier protein] + NADP+ <-> 3-Oxotetradecanoyl-[acp] + NADPH in the plastid. 3-oxoacyl-[acyl-carrier protein] reductase, chloroplast / 3-ketoacyl-acyl carrier protein reductase (EC 2.3.1.85, 2.3.1.86), no gene assigned.
- Butyryl-[acp] + Malonyl-[acyl-carrier protein] -> 3-Oxohexanoyl-[acp] + CO2_p + Acyl-carrier protein in the plastid. 3-oxoacyl-[acyl-carrier-protein] synthase III, chloroplast / beta-ketoacyl-ACP synthase III / 3-ketoacyl-acyl carrier protein synthase III (KAS III) (EC 2.3.1.179, 2.3.1.180, 2.3.1.85, 2.3.1.86), encoded by KAS III [AT1G62640] or AT2G04540.
- (R)-3-Hydroxyhexanoyl-[acp] + NADP+ <-> 3-Oxohexanoyl-[acp] + NADPH in the plastid. 3-oxoacyl-[acyl-carrier protein] reductase, chloroplast / 3-ketoacyl-acyl carrier protein reductase (EC 2.3.1.85, 2.3.1.86), no gene assigned.
- Hexanoyl-[acp] + Malonyl-[acyl-carrier protein] -> 3-Oxooctanoyl-[acp] + CO2_p + Acyl-carrier protein in the plastid. 3-oxoacyl-[acyl-carrier-protein] synthase III, chloroplast / beta-ketoacyl-ACP synthase III / 3-ketoacyl-acyl carrier protein synthase III (KAS III) (EC 2.3.1.179, 2.3.1.180, 2.3.1.85, 2.3.1.86), encoded by KAS III [AT1G62640] or AT2G04540.
- (3R)-3-Hydroxyoctanoyl-[acyl-carrier protein] + NADP+ <-> 3-Oxooctanoyl-[acp] + NADPH in the plastid. 3-oxoacyl-[acyl-carrier protein] reductase, chloroplast / 3-ketoacyl-acyl carrier protein reductase (EC 2.3.1.85, 2.3.1.86), no gene assigned.
- Octanoyl-[acp] + Malonyl-[acyl-carrier protein] -> 3-Oxodecanoyl-[acp] + CO2_p + Acyl-carrier protein in the plastid. 3-oxoacyl-[acyl-carrier-protein] synthase III, chloroplast / beta-ketoacyl-ACP synthase III / 3-ketoacyl-acyl carrier protein synthase III (KAS III) (EC 2.3.1.179, 2.3.1.180, 2.3.1.85, 2.3.1.86), encoded by KAS III [AT1G62640] or AT2G04540.
- (3R)-3-Hydroxydecanoyl-[acyl-carrier protein] + NADP+ <-> 3-Oxodecanoyl-[acp] + NADPH in the plastid. 3-oxoacyl-[acyl-carrier protein] reductase, chloroplast / 3-ketoacyl-acyl carrier protein reductase (EC 2.3.1.85, 2.3.1.86), no gene assigned.
- Decanoyl-[acp] + Malonyl-[acyl-carrier protein] -> 3-Oxododecanoyl-[acp] + CO2_p + Acyl-carrier protein in the plastid. 3-oxoacyl-[acyl-carrier-protein] synthase III, chloroplast / beta-ketoacyl-ACP synthase III / 3-ketoacyl-acyl carrier protein synthase III (KAS III) (EC 2.3.1.179, 2.3.1.180, 2.3.1.85, 2.3.1.86), encoded by KAS III [AT1G62640] or AT2G04540.
- (R)-3-Hydroxydodecanoyl-[acp] + NADP+ <-> 3-Oxododecanoyl-[acp] + NADPH in the plastid. 3-oxoacyl-[acyl-carrier protein] reductase, chloroplast / 3-ketoacyl-acyl carrier protein reductase (EC 2.3.1.85, 2.3.1.86), no gene assigned.
- Tetradecanoyl-[acp] + Malonyl-[acyl-carrier protein] -> 3-Oxohexadecanoyl-[acp] + CO2_p + Acyl-carrier protein in the plastid. 3-oxoacyl-[acyl-carrier-protein] synthase III, chloroplast / beta-ketoacyl-ACP synthase III / 3-ketoacyl-acyl carrier protein synthase III (KAS III) (EC 2.3.1.179, 2.3.1.180, 2.3.1.85, 2.3.1.86), encoded by KAS III [AT1G62640] or AT2G04540.
- (3R)-3-Hydroxypalmitoyl-[acyl-carrier protein] + NADP+ <-> 3-Oxohexadecanoyl-[acp] + NADPH in the plastid. 3-oxoacyl-[acyl-carrier protein] reductase, chloroplast / 3-ketoacyl-acyl carrier protein reductase (EC 2.3.1.85, 2.3.1.86), no gene assigned.
- Hexadecanoyl-[acp] + NAD+ <-> trans-Hexadec-2-enoyl-[acp] + NADH in the plastid. enoyl-[acyl-carrier protein] reductase [NADH], chloroplast, putative / NADH-dependent enoyl-ACP reductase, putative (EC 2.3.1.86), no gene assigned.
- Tetradecanoyl-[acp] + NAD+ <-> trans-Tetradec-2-enoyl-[acp] + NADH in the plastid. enoyl-[acyl-carrier protein] reductase [NADH], chloroplast, putative / NADH-dependent enoyl-ACP reductase, putative (EC 2.3.1.86), no gene assigned.
- Dodecanoyl-[acyl-carrier protein] + NAD+ <-> trans-Dodec-2-enoyl-[acp] + NADH in the plastid. enoyl-[acyl-carrier protein] reductase [NADH], chloroplast, putative / NADH-dependent enoyl-ACP reductase, putative (EC 2.3.1.86), no gene assigned.
- Decanoyl-[acp] + NAD+ <-> trans-Dec-2-enoyl-[acp] + NADH in the plastid. enoyl-[acyl-carrier protein] reductase [NADH], chloroplast, putative / NADH-dependent enoyl-ACP reductase, putative (EC 2.3.1.86), no gene assigned.
- Octanoyl-[acp] + NAD+ <-> trans-Oct-2-enoyl-[acp] + NADH in the plastid. enoyl-[acyl-carrier protein] reductase [NADH], chloroplast, putative / NADH-dependent enoyl-ACP reductase, putative (EC 2.3.1.86), no gene assigned.
- Hexanoyl-[acp] + NAD+ <-> trans-Hex-2-enoyl-[acp] + NADH in the plastid. enoyl-[acyl-carrier protein] reductase [NADH], chloroplast, putative / NADH-dependent enoyl-ACP reductase, putative (EC 2.3.1.86), no gene assigned.
- Hexadecanoyl-[acp] + Reduced acceptor + Oxygen_c -> Hexadecenoyl-[acyl-carrier protein] + Acceptor + 2 H2O_c in the cytosol. acyl-(acyl-carrier-protein) desaturase, putative / stearoyl-ACP desaturase, putative (EC 1.14.19.2), encoded by FTM1 [AT1G43800] or AT3G02610 or AT3G02620 or AT3G02630 or AT5G16230 or AT5G16240.

Genes: KAS III, AT2G04540, NF, FATB, FTM1, AT3G02610, AT3G02620, AT3G02630, AT5G16230, AT5G16240, FaTA, FAB1, AT1G24360, AT1G63380, AT3G03980, AT3G04000, AT4G13180, AT2G22230, AT5G10160, PAS2, MOD1, CER10